Lipid IV(A) biosynthesis in Chlamydia pneumoniae (Chlamydophila pneumoniae)

Class: Glycolipid biosynthesis

Member: UDP-2,3-diacylglucosamine pyrophosphatase LpxG, gene lpxG (CPn_0578), UniProt Q9Z7X6, EC 3.6.1.-
  UDP-2,3-diacyl-alpha-D-glucosamine + H2O = 2,3-diacyl-alpha-D-glucosaminyl 1-phosphate + UMP + 2 H(+) [RHEA:53328]
  Cofactors: Mn(2+)
  Location: Cell inner membrane; Single-pass membrane protein; Cytoplasmic side
  Evidence for the pathway: by similarity

Sub-pathway: lipid IV(A) from (3R)-3-hydroxytetradecanoyl-[acyl-carrier-protein] and UDP-N-acetyl-alpha-D-glucosamine
Step 1 of 6: Acyl-[acyl-carrier-protein]--UDP-N-acetylglucosamine O-acyltransferase, gene lpxA (CPn_0650), UniProt Q9Z7Q4, EC 2.3.1.129
  a (3R)-hydroxyacyl-[ACP] + UDP-N-acetyl-alpha-D-glucosamine = a UDP-3-O-[(3R)-3-hydroxyacyl]-N-acetyl-alpha-D-glucosamine + holo-[ACP] [RHEA:67812]
  Location: Cytoplasm
  Evidence for the pathway: by sequence model
Step 2 of 6: UDP-3-O-acyl-N-acetylglucosamine deacetylase, gene lpxC (CPn_0652), UniProt Q9Z7Q2, EC 3.5.1.108
  a UDP-3-O-[(3R)-3-hydroxyacyl]-N-acetyl-alpha-D-glucosamine + H2O = a UDP-3-O-[(3R)-3-hydroxyacyl]-alpha-D-glucosamine + acetate [RHEA:67816]
  Cofactors: Zn(2+)
  Evidence for the pathway: by sequence model
Step 6 of 6: Tetraacyldisaccharide 4'-kinase, gene lpxK (CPn_0529), UniProt Q9Z823, EC 2.7.1.130
  a lipid A disaccharide + ATP = a lipid IVA + ADP + H(+) [RHEA:67840]
  Function: Transfers the gamma-phosphate of ATP to the 4'-position of a tetraacyldisaccharide 1-phosphate intermediate (termed DS-1-P) to form tetraacyldisaccharide 1,4'-bis-phosphate (lipid IVA).
  Evidence for the pathway: by sequence model
